SHISAL2A (Homo sapiens): relations recorded in Comparative Toxicogenomics Database

SHISAL2A is affected by Aflatoxin B2 alpha [PMID 30157460]; S-(1,2-dichlorovinyl)-L-cysteine [PMID 35811015]; aflatoxin B1 [PMID 30157460]; all-trans-retinoic acid [PMID 33167477]; benzo[a]pyrene [PMID 27901495, 30157460]; lead(0) [PMID 19921347]; lipopolysaccharide [PMID 35811015].